Candidate Homo sapiens genes, from OCR of the figure and alias matching: PC, IRF3, CGAS, TBK1

Caption: TGR5 activation blocks GRP75-mediated MAMs formation and subsequently inhibits mitochondrial Ca2+ overload in Müller cells, which improves mitochondrial homeostasis and alleviates cGAS-STING pathway-mediated neuroinflammation.
Paper: TGR5 supresses cGAS/STING pathway by inhibiting GRP75-mediated endoplasmic reticulum-mitochondrial coupling in diabetic retinopathy. Yan Li, et al. Cell Death Dis. 2023 Sep;14(9):583. PMC10474119, F9
Pathway figure: Mechanistic diagram summarizing the regulatory effect of TGR5 in mitochondrial dysfunction and neuroinflammation in Müller cells
